Characterization of Cyanobacterial Hydrocarbon Composition and Distribution of Biosynthetic Pathways
Characterization of Cyanobacterial Hydrocarbon Composition and Distribution of Biosynthetic Pathways. R. Cameron Coates, et al. PLoS One. 2014;9(1):e85140. PMC3903477, F1

A) The Fatty Acyl-ACP Reductase (FAAR)/Aldehyde Deformylating Oxygenase (ADO) involves first a reduction of a fatty acyl substrate to a fatty aldehyde followed by an oxidative conversion to an alkane with the release of formate . The OLS (olefin producing) pathway involves a polyketide synthase that first elongates a fatty acyl-CoA by two carbons from malonyl-CoA via ketosynthase (KS) and acyl transferase (AT) domains followed by reduction to the β-hydroxyacid by a ketoreductase (KR). The ST activates the β-hydroxy group via sulfonation, and then the thioesterase (TE) acts on this substrate to catalyze decarboxylation and loss of sulfate to form the terminal alkene.

Possible Homo sapiens genes, matched automatically to the figure's text: ADO, ACY1, ACP2, ACP1
